Pathway figure: Systems for Muscle Cell Differentiation: From Bioengineering to Future Food
Paper: Systems for Muscle Cell Differentiation: From Bioengineering to Future Food. Kah-Yin Lee, et al. Micromachines (Basel). 2022 Jan;13(1):71. PMC8777594, F2

Caption: (A) Muscle cell adhesion is mediated by integrin receptors on the cell membrane, which bind to ligands present in the extracellular matrix. This results in signaling via the mechanotransduction pathway, which leads to changes in gene expression and the modification of the cell phenotype. Cell adhesion is important for two reasons: (B) it enables myoblasts to follow geometrical cues, leading to their alignment as well as myotube and myofiber formation; (C) it allows stem cells to sense the mechanical properties of the underlying substrate and differentiate accordingly into specific tissue lineages. Mesenchymal stem cells have been shown to differentiate into the muscle lineage when cultured on polyacrylamide substrates with elastic moduli ranging between 8–17 kPa.
